Pathway figure: Targeting the Shh signalling pathway regulators
Paper: Unravelling the Mysteries of the Sonic Hedgehog Pathway in Cancer Stem Cells: Activity, Crosstalk and Regulation. Carlo Berrino, et al. Curr Issues Mol Biol. 2024 Jun;46(6). PMC11202538, F3
Automatic matches of the figure's words to Homo sapiens gene names (unchecked): SHH, SMO, PTCH1, GLI2, GLI1, SUFU, NANOG, SOX2

Caption: Targeting the Shh signalling pathway regulators. Inhibition of a signalling pathway requires identification of the pathway’s key regulators. Some strategies involve targeting SHH ligand, the most upstream regulator of Shh signalling, which have some positive results but are not yet clinically approved. The majority of targeting strategies are aimed at SMO, as it is the first oncogenic protein in the signalling process, showing the most success in inhibiting Shh signalling with many successful clinical trials and some FDA-approved compounds. Other strategies target GLI1/2, the key transcription factor in Shh signalling, showing some success in inhibition and moving into phase 2 of clinical trials. Newer studies are looking at inhibiting CD133, a surface protein that enhances Shh signalling, with microRNAs, although direct inhibition has not yet been achieved. The red X indicates Proliferation and stem-cell self-renewal are being inhibited
